Reaction: diphosphate + N(8),N'(8)-citryl-bis(spermidine) + H(+) + AMP = spermidine + ATP + N(8)-citryl-spermidine
Mass and charge balanced.
Compounds:
- diphosphate (MNXM11; chebi:33019), HO7P2, charge -3, SMILES [H]OP(=O)([O-])OP(=O)([O-])[O-]
- N(8),N'(8)-citryl-bis(spermidine) (MNXM12423; chebi:149592), C20H45N6O5, charge 3, SMILES [NH3+]CCC[NH2+]CCCCNC(=O)CC(O)(CC(=O)NCCCC[NH2+]CCC[NH3+])C(=O)[O-]
- H(+) (MNXM1; mnx:PROTON), H, charge 1, SMILES [H+]
- AMP (MNXM728294; chebi:456215), C10H12N5O7P, charge -2, SMILES NC1=NC=NC2=C1N=CN2[C@@H]1O[C@H](COP(=O)([O-])[O-])[C@@H](O)[C@H]1O
- spermidine (MNXM124; chebi:57834), C7H22N3, charge 3, SMILES [NH3+]CCCC[NH2+]CCC[NH3+]
- ATP (MNXM3; chebi:30616), C10H12N5O13P3, charge -4, SMILES NC1=NC=NC2=C1N=CN2[C@@H]1O[C@H](COP(=O)([O-])OP(=O)([O-])OP(=O)([O-])[O-])[C@@H](O)[C@H]1O
- N(8)-citryl-spermidine (MNXM8916; chebi:149586), C13H25N3O6, charge 0, SMILES [NH3+]CCC[NH2+]CCCCNC(=O)CC(O)(CC(=O)[O-])C(=O)[O-]

The same reaction in each source database:
- KEGG: N-Citryl-spermidine + Spermidine + ATP <=> N8,N'8-Citryl-bis(spermidine) + AMP + Diphosphate
- MetaCyc: N-citryl-spermidine + spermidine + ATP => H+ + N8,N'8-citryl-bis(spermidine) + AMP + diphosphate
- Rhea: N(8)-citryl-spermidine + spermidine + ATP = N(8),N'(8)-citryl-bis(spermidine) + AMP + diphosphate + H(+)
- ModelSEED: ATP + Spermidine + N-citryl-spermidine = PPi + AMP + 2 H+ + N8,N'8-citryl-bis(spermidine)

Names: RXN-10681.c
EC numbers: 6.3.2; 6.3.2.-
Source identifiers: KEGG R12598, MetaCyc RXN-10681, Rhea 63812, ModelSEED rxn21039
MetaNetX MNXR116459
